Reaction: 4-vinylphenol:oxygen oxidoreductase
KEGG reaction R13380

## Equation
4-Hydroxystyrene + Oxygen <=> 4-Hydroxybenzaldehyde + Formaldehyde

## Compounds
- Oxygen (C00007, O2)
- Formaldehyde (C00067, CH2O)
- 4-Hydroxybenzaldehyde (C00633, C7H6O2)
- 4-Hydroxystyrene (C05627, C8H8O)

## Enzymes
- 4-vinylguaiacol dioxygenase (EC 1.13.11.94)
